ARF3 (Homo sapiens): relations recorded in Comparative Toxicogenomics Database
This database curates links between chemicals and genes. Its gene-to-gene pairs are inferred by rule, often only because both genes are linked to the same chemical, so the cited papers may not show a direct effect.

ARF3 has its expression controlled by INS [PMID 28628672].
ARF3 has its state changed by AQP7 [PMID 11972053, 32406909]; AQP9 [PMID 11972053, 19341753, 32406909]; AS3MT [PMID 28537708, 32406909]; CTSL [PMID 23968587, 32406909]; GSTO1 [PMID 16930657, 32406909]; PNP [PMID 12928150, 19248796, 32406909]; SLCO1B1 [PMID 16479312, 32406909].
ARF3 is affected by 17alpha-ethynylestradiol [PMID 18936297, 23129252]; 3-isobutyl-1-methyl-7H-xanthine [PMID 28628672]; Arsenic [PMID 25304211]; FR900359 [PMID 37730182]; Salinomycin [PMID 19682730]; Vitamin E [PMID 19244175]; acrylamide [PMID 32763439]; arsenite(3-) [PMID 32406909]; benzo[a]pyrene [PMID 27901495]; bisphenol A [PMID 20678512, 25181051, 34186270]; bisphenol F [PMID 28628672]; butanal [PMID 26079696]; cobalt dichloride [PMID 19376846]; copper(II) oxide [PMID 25470785]; dexamethasone [PMID 28628672]; doxorubicin [PMID 29803840]; indometacin [PMID 28628672]; lead(0) [PMID 19921347]; nickel atom [PMID 24768652]; paracetamol [PMID 21420995, 26690555]; quercetin [PMID 17292933]; sodium arsenite [PMID 34032870]; sunitinib [PMID 31533062]; thapsigargin [PMID 29453283]; valproic acid [PMID 17292431, 23179753, 25979313].
ARF3 is in a complex with G3BP1.